allantoin degradation to glyoxylate I

Organisms with evidence: Escherichia coli str. K-12 substr. MG1655, Saccharomyces cerevisiae, Robinia pseudoacacia, Arabidopsis thaliana, Chlamydomonas reinhardtii, Pseudomonas aeruginosa
Source: MetaCyc
The source copy stores no step order; order and directions below are inferred from shared metabolites.

Identifier: PWY-5694
Pathway class: Allantoin Degradation
Part of: superpathway of allantoin degradation in yeast
Sub-pathways: allantoin degradation to ureidoglycolate I (urea producing)
Expected taxonomic range: Bacteria; Fungi

Reaction steps:
1. (S)-(+)-allantoin + H2O => H+ + allantoate (EC 3.5.2.5; ALLANTOINASE-RXN)
   enzyme: allantoinase, gene not recorded
   enzyme: allantoinase [Escherichia coli], encoded by allB (b0512); cofactors: Zn2+, Co2+; inhibited by L-dithiothreitol (competitive), Cu2+; located in cytosol
   enzyme: allantoinase [Saccharomyces cerevisiae], encoded by DAL1 (YIR027C)
   enzyme: allantoinase [Robinia pseudoacacia], encoded by RpALN
   enzyme: allantoinase [Arabidopsis thaliana], encoded by ALN; located in peroxisome
2. H2O + allantoate => (S)-ureidoglycolate + urea (EC 3.5.3.4; ALLANTOICASE-RXN)
   enzyme: allantoicase, gene not recorded; inhibited by Hg2+, Cu2+, (S)-ureidoglycolate (competitive)
   enzyme: allantoicase [Chlamydomonas reinhardtii], encoded by EZY3 (CHLRE_11g482650v5); cofactors: Mn2+; inhibited by glyoxylate (noncompetitive)
   enzyme: allantoicase [Saccharomyces cerevisiae], encoded by DAL2 (YIR029W); activated by urea-1-carboxylate
   enzyme: allantoicase [Pseudomonas aeruginosa], encoded by puuF
3. (S)-ureidoglycolate => urea + glyoxylate (EC 4.3.2.3; UREIDOGLYCOLATE-LYASE-RXN)
   enzyme: ureidoglycolate urea-lyase [Saccharomyces cerevisiae], encoded by DAL3 (YIR032C); located in membrane
   enzyme: ureidoglycolate lyase, gene not recorded (protein ureidoglycolate urea-lyase subunit); cofactors: Mn2+; activated by L-asparagine (allosteric)
   enzyme: ureidoglycolate urea-lyase, gene not recorded; cofactors: Mn2+
   enzyme: ureidoglycolate lyase [Escherichia coli], encoded by allA (b0505); cofactors: Ni2+; located in cytosol

Genes (9): allB, DAL1, RpALN, ALN, EZY3, DAL2, puuF, DAL3, allA
